Caption: The signalling pathway through which NMU activates ILC2s. NMU activates ILC2s via NMUR1, which is a GPCR. The activated G protein receptor activates PLC, which catalyses the conversion of the phospholipid inositol to DAG and IP3. Subsequently, IP3 elicits Ca2+ release from intracellular stores. The increased Ca2+ influx triggers ERK phosphorylation and activates the Ca2+ calcineurin/NFAT cascade, inducing the increased expression of the type 2 cytokine genes IL-5, IL-13 and Areg. ILC2s, type 2 innate lymphoid cells; GPCR, G protein-coupled receptor; ERK, extracellular signal-regulated kinase; NFAT, nuclear factor of activated T cells; NMU, neuromedin U; NMUR, neuromedin U receptor; p-, phosphorylated; PLC, phospholipase C; DAG, diacylglycerol; IP3, inositol 1,4,5-trisphosphate.
Paper: Effect of neuromedin U on allergic airway inflammation in an asthma model. Xiaojie Ren, et al. Exp Ther Med. 2020 Feb;19(2):809-816. PMC6966147, Figure 2
Pathway figure: Signalling pathway through which NMU activates ILC2s
